Curated chemical-gene interactions, Comparative Toxicogenomics Database (part 2 of 5)
Organism: Homo sapiens

- [AR protein mutant form results in increased susceptibility to the compound] which results in increased expression of AR mRNA mutant form (PMID 27473015, 27473015)
- AR protein promotes the reaction [the compound results in increased expression of FOS mRNA] (PMID 15466214)
- AR protein promotes the reaction [the compound results in increased expression of PIP mRNA] (PMID 10402478)
- AR protein promotes the reaction [the compound results in increased phosphorylation of and results in increased activity of MAPK1 protein] (PMID 15466214)
- AR protein promotes the reaction [the compound results in increased phosphorylation of and results in increased activity of MAPK3 protein] (PMID 15466214)
- [Azacitidine analog results in increased expression of AR protein] which results in increased susceptibility to the compound (PMID 18324645)
- Azinphosmethyl inhibits the reaction [the compound results in increased expression of AR mRNA] (PMID 21310686)
- beauvericin inhibits the reaction [the compound results in increased expression of AR mRNA] (PMID 30716354)
- Benomyl inhibits the reaction [the compound affects the localization of and results in increased phosphorylation of AR protein] (PMID 25324206)
- Benzo(a)pyrene inhibits the reaction [the compound results in increased activity of AR protein] (PMID 26022396, 28728110)
- beta-hexachlorocyclohexane inhibits the reaction [the compound results in increased activity of AR protein] (PMID 26022396)
- bicalutamide inhibits the reaction [alpha-naphthoflavone inhibits the reaction [Particulate Matter analog inhibits the reaction [the compound results in increased activity of AR protein]]] (PMID 12970580)
- bicalutamide inhibits the reaction [alpha-naphthoflavone inhibits the reaction [Vehicle Emissions analog inhibits the reaction [the compound results in increased activity of AR protein]]] (PMID 12970580)
- bicalutamide inhibits the reaction [AR protein alternative form promotes the reaction [the compound results in increased expression of KLK3 mRNA]] (PMID 28500234)
- bicalutamide inhibits the reaction [the compound affects the localization of AR protein] (PMID 24759320)
- bicalutamide inhibits the reaction [the compound binds to and results in increased activity of AR protein] (PMID 17606915)
- bicalutamide inhibits the reaction [[the compound binds to and results in increased activity of AR protein] which results in increased expression of KLK3 protein] (PMID 15336702)
- bicalutamide inhibits the reaction [the compound binds to AR protein] (PMID 27720946)
- bicalutamide inhibits the reaction [the compound promotes the reaction [AR protein binds to MYC enhancer]] (PMID 24759320)
- bicalutamide inhibits the reaction [the compound results in decreased expression of AR mRNA] (PMID 11751618)
- bicalutamide inhibits the reaction [the compound results in increased activity of AR protein] (PMID 12730620, 12970580, 15171712)
- bicalutamide inhibits the reaction [the compound results in increased activity of AR protein mutant form] (PMID 15171712)
- bicalutamide inhibits the reaction [the compound results in increased expression of and results in increased phosphorylation of AR protein] (PMID 28757136)
- bicalutamide inhibits the reaction [the compound results in increased expression of AR mRNA] (PMID 16877366)
- bisphenol A affects the reaction [the compound binds to AR protein mutant form] (PMID 15665279)
- bisphenol A analog inhibits the reaction [the compound results in increased activity of AR protein] (PMID 30582956)
- bisphenol AF inhibits the reaction [the compound binds to and results in increased activity of AR protein] (PMID 27561732)
- bisphenol AF inhibits the reaction [the compound results in increased activity of AR protein] (PMID 30408883, 30582956)
- bisphenol A inhibits the reaction [the compound affects the localization of AR protein] (PMID 31415812)
- bisphenol A inhibits the reaction [the compound binds to and results in increased activity of AR protein] (PMID 20943248, 27561732)
- bisphenol A inhibits the reaction [the compound results in increased activity of AR protein] (PMID 16169144, 28377212, 28728110)
- bisphenol A inhibits the reaction [the compound results in increased expression of and results in increased stability of AR protein] (PMID 31415812)
- bisphenol A inhibits the reaction [the compound results in increased expression of AR mRNA] (PMID 31415812)
- bisphenol B inhibits the reaction [the compound binds to and results in increased activity of AR protein] (PMID 27561732)
- bisphenol B inhibits the reaction [the compound results in increased activity of AR protein] (PMID 30582956)
- bisphenol S inhibits the reaction [the compound binds to and results in increased activity of AR protein] (PMID 27561732)
- bisphenol Z inhibits the reaction [the compound binds to and results in increased activity of AR protein] (PMID 27561732)
- bisphenol Z inhibits the reaction [the compound binds to AR protein] (PMID 31195007)
- bisphenol Z inhibits the reaction [the compound results in increased activity of AR protein] (PMID 30582956)
- [bitertanol co-treated with propiconazole co-treated with cypermethrin] inhibits the reaction [the compound binds to and results in increased activity of AR protein] (PMID 23871939)
- bitertanol inhibits the reaction [the compound binds to and results in increased activity of AR protein] (PMID 23871939)
- Butylated Hydroxyanisole inhibits the reaction [the compound binds to and results in increased activity of AR protein] (PMID 10696776)
- Butylated Hydroxyanisole inhibits the reaction [the compound binds to AR protein] (PMID 14579009)
- Butylated Hydroxytoluene inhibits the reaction [the compound binds to and results in increased activity of AR protein] (PMID 10696776)
- butylbenzyl phthalate inhibits the reaction [the compound binds to and results in increased activity of AR protein] (PMID 15840436, 20943248)
- butylbenzyl phthalate inhibits the reaction [the compound results in increased activity of AR protein] (PMID 28571686)
- camphoroquinone inhibits the reaction [the compound binds to and results in increased activity of AR protein] (PMID 11985887)
- Capsaicin inhibits the reaction [the compound results in increased expression of AR mRNA] (PMID 16540674)
- Capsaicin inhibits the reaction [the compound results in increased expression of AR protein] (PMID 16540674)
- Carbamazepine inhibits the reaction [the compound results in increased activity of AR protein] (PMID 28728110)
- CH4933468 inhibits the reaction [the compound results in increased activity of AR protein] (PMID 21308717)
- CH 5138514 inhibits the reaction [the compound results in increased activity of AR protein] (PMID 21308717)
- CH 5166623 inhibits the reaction [the compound results in increased activity of AR protein] (PMID 21308717)
- Chlordan inhibits the reaction [the compound results in increased activity of AR protein] (PMID 26022396)
- Chlordecone inhibits the reaction [the compound binds to and results in increased activity of AR protein] (PMID 10696776)
- Chlorpropham inhibits the reaction [the compound results in increased expression of AR mRNA] (PMID 21310686)
- Chlorpyrifos inhibits the reaction [the compound results in increased activity of AR protein] (PMID 28728110)
- clorophene inhibits the reaction [the compound results in increased activity of AR protein] (PMID 28728110)
- Curcumin inhibits the reaction [the compound promotes the reaction [AR protein binds to KLK3 enhancer]] (PMID 22258452)
- Curcumin inhibits the reaction [the compound promotes the reaction [AR protein binds to TMPRSS2 enhancer]] (PMID 22258452)
- Cyclodecanes analog promotes the reaction [the compound binds to and results in increased activity of AR protein] (PMID 20943248)
- cyhalothrin inhibits the reaction [the compound results in increased expression of AR mRNA] (PMID 21310686)
- cypermethrin inhibits the reaction [the compound results in increased activity of AR protein] (PMID 17980950)
- cyprodinil inhibits the reaction [the compound results in increased activity of AR protein] (PMID 28728110)
- cyprodinil inhibits the reaction [the compound results in increased expression of AR mRNA] (PMID 21310686)
- Cyproterone Acetate inhibits the reaction [the compound binds to and results in increased activity of AR protein] (PMID 15483189)
- Cyproterone Acetate inhibits the reaction [[the compound binds to and results in increased activity of AR protein] which results in increased expression of KLK3 protein] (PMID 15336702)
- Cyproterone Acetate inhibits the reaction [the compound results in increased activity of AR protein] (PMID 15110108)
- [DDT analog co-treated with Hexachlorocyclohexane analog co-treated with Chlorobenzenes co-treated with Mirex co-treated with Polychlorinated Biphenyls co-treated with Chlordan co-treated with Toxaphene co-treated with Hydrocarbons, Chlorinated] inhibits the reaction [the compound results in increased expression of AR mRNA] (PMID 21295777)
- DDT inhibits the reaction [the compound binds to and results in increased activity of AR protein] (PMID 15483189)
- DDT inhibits the reaction [the compound binds to AR protein] (PMID 14579009)
- DDT inhibits the reaction [the compound results in increased activity of AR protein] (PMID 26022396)
- DDT inhibits the reaction [the compound results in increased expression of AR mRNA] (PMID 21295777)
- delta-hexachlorocyclohexane inhibits the reaction [the compound binds to and results in increased activity of AR protein] (PMID 10696776)
- delta-hexachlorocyclohexane inhibits the reaction [the compound results in increased activity of AR protein] (PMID 26022396)
- Dexamethasone inhibits the reaction [the compound results in increased activity of AR protein] (PMID 28803809)
- diallyl phthalate inhibits the reaction [the compound binds to and results in increased activity of AR protein] (PMID 15840436)
- Diazinon inhibits the reaction [the compound results in increased activity of AR protein] (PMID 28728110)
- Dibutyl Phthalate inhibits the reaction [the compound binds to and results in increased activity of AR protein] (PMID 15840436, 20943248)
- Dibutyl Phthalate inhibits the reaction [the compound results in increased activity of AR protein] (PMID 19643168, 28571686)
- Dichlorodiphenyldichloroethane inhibits the reaction [the compound results in increased activity of AR protein] (PMID 26022396)
- Dichlorodiphenyldichloroethane inhibits the reaction [the compound results in increased expression of AR mRNA] (PMID 21295777)
- Dichlorodiphenyl Dichloroethylene affects the reaction [the compound results in increased activity of AR protein modified form] (PMID 21729750)
- Dichlorodiphenyl Dichloroethylene inhibits the reaction [the compound binds to and results in increased activity of AR protein] (PMID 11861974, 12676605, 16125883)
- Dichlorodiphenyl Dichloroethylene inhibits the reaction [the compound binds to AR protein] (PMID 14579009)
- Dichlorodiphenyl Dichloroethylene inhibits the reaction [[the compound co-treated with Estradiol] results in decreased expression of AR mRNA] (PMID 18275596)
- Dichlorodiphenyl Dichloroethylene inhibits the reaction [[the compound co-treated with Estradiol] results in decreased expression of AR protein] (PMID 18275596)
- Dichlorodiphenyl Dichloroethylene inhibits the reaction [the compound results in increased activity of AR protein] (PMID 11861974, 26022396, 28803809)
- Dichlorodiphenyl Dichloroethylene inhibits the reaction [the compound results in increased expression of AR mRNA] (PMID 21291947, 21295777, 21310686)
- Dicofol inhibits the reaction [the compound results in increased expression of AR mRNA] (PMID 21310686)
- dicyclohexyl phthalate inhibits the reaction [the compound binds to and results in increased activity of AR protein] (PMID 15840436)
- dicyclohexyl phthalate inhibits the reaction [the compound results in increased activity of AR protein] (PMID 28571686)
- Dieldrin inhibits the reaction [the compound results in increased activity of AR protein] (PMID 26022396)
- Dieldrin inhibits the reaction [the compound results in increased expression of AR mRNA] (PMID 21295777)
- Diethylhexyl Phthalate inhibits the reaction [the compound binds to and results in increased activity of AR protein] (PMID 20943248)
- Diethylhexyl Phthalate inhibits the reaction [the compound results in increased activity of AR protein] (PMID 19643168, 28571686)
- Diethylhexyl Phthalate metabolite inhibits the reaction [the compound binds to and results in increased activity of AR protein] (PMID 20943248)
- diethyl phthalate inhibits the reaction [the compound binds to and results in increased activity of AR protein] (PMID 20943248)
- diethyl phthalate inhibits the reaction [the compound results in increased activity of AR protein] (PMID 28571686)
- the compound affects the localization of and results in increased phosphorylation of AR protein (PMID 25324206)
- the compound analog inhibits the reaction [Dichlorodiphenyldichloroethane results in increased activity of AR protein] (PMID 15064155)
- the compound binds to and results in increased activity of AR protein (PMID 10696776, 10910998, 11222873)
- the compound binds to and results in increased activity of AR protein mutant form (PMID 16266977)
- [the compound binds to and results in increased activity of AR protein] which results in increased expression of KLK3 protein (PMID 15336702)
- [the compound co-treated with 3-phenoxybenzoic acid] results in decreased expression of AR mRNA (PMID 16857237)
- [the compound co-treated with AR protein] results in increased expression of KLK3 mRNA (PMID 16540674)
- [the compound co-treated with bicalutamide] promotes the reaction [AR protein binds to PHB1 protein] (PMID 18487222)
- [the compound co-treated with bicalutamide] promotes the reaction [AR protein binds to SMARCA4 protein] (PMID 18487222)
- [the compound co-treated with cypermethrin] results in decreased expression of AR mRNA (PMID 16857237)
- [the compound co-treated with Estradiol] results in decreased expression of AR mRNA (PMID 18275596)
- [the compound co-treated with Estradiol] results in increased expression of AR protein (PMID 15026081)
- [the compound co-treated with fenvalerate] results in decreased expression of AR mRNA (PMID 16857237)
- [the compound co-treated with Permethrin] results in decreased expression of AR mRNA (PMID 16857237)
- the compound inhibits the reaction [2,4,6-trichlorophenyl-4'-aminophenyl ether results in increased activity of AR protein] (PMID 15064155)
- the compound inhibits the reaction [2,4,6-trichlorophenyl 4-nitrophenyl ether results in increased activity of AR protein] (PMID 15064155)
- the compound inhibits the reaction [2-phenylphenol results in increased activity of AR protein] (PMID 15064155)
- the compound inhibits the reaction [acifluorfen-methyl results in increased activity of AR protein] (PMID 15064155)
- the compound inhibits the reaction [alachlor results in increased activity of AR protein] (PMID 15064155)
- the compound inhibits the reaction [anilofos results in increased activity of AR protein] (PMID 15064155)
- the compound inhibits the reaction [benthiocarb results in increased activity of AR protein] (PMID 15064155)
- the compound inhibits the reaction [bifenox results in increased activity of AR protein] (PMID 15064155)
- the compound inhibits the reaction [bisphenol A results in decreased activity of AR protein] (PMID 16893599)
- the compound inhibits the reaction [bitertanol results in increased activity of AR protein] (PMID 15064155)
- the compound inhibits the reaction [Chlordan results in increased activity of AR protein] (PMID 15064155)
- the compound inhibits the reaction [chlormethoxynil results in increased activity of AR protein] (PMID 15064155)
- the compound inhibits the reaction [chlorobenzilate results in increased activity of AR protein] (PMID 15064155)
- the compound inhibits the reaction [chloropropylate results in increased activity of AR protein] (PMID 15064155)
- the compound inhibits the reaction [cyanophos results in increased activity of AR protein] (PMID 15064155)
- the compound inhibits the reaction [cyfluthrin results in increased activity of AR protein] (PMID 15064155)
- the compound inhibits the reaction [DDT results in increased activity of AR protein] (PMID 15064155)
- the compound inhibits the reaction [dichlofenthion results in increased activity of AR protein] (PMID 15064155)
- the compound inhibits the reaction [Dichlorodiphenyl Dichloroethylene analog results in increased activity of AR protein] (PMID 15064155)
- the compound inhibits the reaction [Dicofol results in increased activity of AR protein] (PMID 15064155)
- the compound inhibits the reaction [Dieldrin results in increased activity of AR protein] (PMID 15064155)
- the compound inhibits the reaction [Diuron results in increased activity of AR protein] (PMID 15064155)
- the compound inhibits the reaction [Endosulfan results in increased activity of AR protein] (PMID 15064155)
- the compound inhibits the reaction [enilconazole results in increased activity of AR protein] (PMID 15064155)
- the compound inhibits the reaction [Estradiol results in decreased expression of AR protein] (PMID 18275596)
- the compound inhibits the reaction [ethion results in increased activity of AR protein] (PMID 15064155)
- the compound inhibits the reaction [ethofenprox results in increased activity of AR protein] (PMID 15064155)
- the compound inhibits the reaction [Ethoxyquin results in increased activity of AR protein] (PMID 15064155)
- the compound inhibits the reaction [ethyl bromophos results in increased activity of AR protein] (PMID 15064155)
- the compound inhibits the reaction [fenarimol results in increased activity of AR protein] (PMID 15064155)
- the compound inhibits the reaction [Fenitrothion results in increased activity of AR protein] (PMID 15064155)
- the compound inhibits the reaction [Fenthion results in increased activity of AR protein] (PMID 15064155)
- the compound inhibits the reaction [fenvalerate results in increased activity of AR protein] (PMID 15064155)
- the compound inhibits the reaction [flucythrinate results in increased activity of AR protein] (PMID 15064155)
- the compound inhibits the reaction [Heptachlor Epoxide results in increased activity of AR protein] (PMID 15064155)
- the compound inhibits the reaction [isofenphos results in increased activity of AR protein] (PMID 15064155)
- the compound inhibits the reaction [isopropyl 4,4'-dibromobenzilate results in increased activity of AR protein] (PMID 15064155)
- the compound inhibits the reaction [Leptophos results in increased activity of AR protein] (PMID 15064155)
- the compound inhibits the reaction [Linuron results in increased activity of AR protein] (PMID 15064155)
- the compound inhibits the reaction [mefenacet results in increased activity of AR protein] (PMID 15064155)
- the compound inhibits the reaction [Methiocarb results in increased activity of AR protein] (PMID 15064155)
- the compound inhibits the reaction [Methoxychlor results in increased activity of AR protein] (PMID 15064155)
- the compound inhibits the reaction [Methyl Parathion results in increased activity of AR protein] (PMID 15064155)
- the compound inhibits the reaction [nitrofen results in increased activity of AR protein] (PMID 15064155)
- the compound inhibits the reaction [o,p'-DDT results in increased activity of AR protein] (PMID 15064155)
- the compound inhibits the reaction [oxyfluorofen results in increased activity of AR protein] (PMID 15064155)
- the compound inhibits the reaction [Parathion results in increased activity of AR protein] (PMID 15064155)
- the compound inhibits the reaction [pencycuron results in increased activity of AR protein] (PMID 15064155)
- the compound inhibits the reaction [pendimethalin results in increased activity of AR protein] (PMID 15064155)
- the compound inhibits the reaction [Phenylphosphonothioic Acid, 2-Ethyl 2-(4-Nitrophenyl) Ester results in increased activity of AR protein] (PMID 15064155)
- the compound inhibits the reaction [phosalone results in increased activity of AR protein] (PMID 15064155)
- the compound inhibits the reaction [piperophos results in increased activity of AR protein] (PMID 15064155)
- the compound inhibits the reaction [prochloraz results in increased activity of AR protein] (PMID 15064155)
- the compound inhibits the reaction [procymidone results in increased activity of AR protein] (PMID 15064155)
- the compound inhibits the reaction [Propanil results in increased activity of AR protein] (PMID 15064155)
- the compound inhibits the reaction [propiconazole results in increased activity of AR protein] (PMID 15064155)
- the compound inhibits the reaction [prothiophos results in increased activity of AR protein] (PMID 15064155)
- the compound inhibits the reaction [quinalphos results in increased activity of AR protein] (PMID 15064155)
- the compound inhibits the reaction [tetrachlorodian results in decreased activity of AR protein] (PMID 16893599)
- the compound inhibits the reaction [tolclofos-methyl results in increased activity of AR protein] (PMID 15064155)
- the compound inhibits the reaction [triflumizol results in increased activity of AR protein] (PMID 15064155)
- the compound inhibits the reaction [vinclozolin results in increased activity of AR protein] (PMID 15064155)
- the compound promotes the reaction [AR protein binds to EP300 protein] (PMID 18487222)
- the compound promotes the reaction [AR protein binds to GAS6 promoter] (PMID 20048160)
- the compound promotes the reaction [AR protein binds to KLK3 enhancer] (PMID 22258452)
- the compound promotes the reaction [AR protein binds to KLK3 promoter] (PMID 16648561, 18487222)
- the compound promotes the reaction [AR protein binds to MYC enhancer] (PMID 24759320)
- the compound promotes the reaction [AR protein binds to RORA promoter] (PMID 21359227)
- the compound promotes the reaction [AR protein binds to SCGB2A1 promoter] (PMID 16020486)
- the compound promotes the reaction [AR protein binds to SMARCA2 protein] (PMID 18487222)
- the compound promotes the reaction [AR protein binds to SRC protein binds to PELP1 protein] (PMID 15466214)
- the compound promotes the reaction [AR protein binds to TMPRSS2 enhancer] (PMID 22258452)
- the compound promotes the reaction [MAK protein binds to and results in increased activity of AR protein] (PMID 16951154)
- the compound promotes the reaction [[MAK protein binds to AR protein] which binds to KLK3 promoter] (PMID 16951154)
- the compound promotes the reaction [SRC protein binds to AR protein] (PMID 34713388)
- the compound results in increased activity of and affects the localization of AR protein (PMID 29556062)
- the compound results in increased activity of and results in increased expression of AR protein (PMID 26867867)
- the compound results in increased activity of and results in increased localization of AR protein (PMID 12391264)
- [the compound results in increased activity of AR protein mutant form] which results in increased phosphorylation of MAPK1 protein (PMID 18819937)
- [the compound results in increased activity of AR protein mutant form] which results in increased phosphorylation of MAPK3 protein (PMID 18819937)
- [the compound results in increased activity of AR protein mutant form] which results in increased phosphorylation of VASP protein (PMID 18819937)
- the compound results in increased expression of and results in increased phosphorylation of AR protein (PMID 28757136)
- the compound results in increased expression of and results in increased stability of AR protein (PMID 31415812)
- the compound results in increased folding of and results in increased stability of AR protein (PMID 18922931)
- the compound results in increased localization of and results in increased activity of AR protein (PMID 16107550)
- diisobutyl phthalate inhibits the reaction [the compound binds to and results in increased activity of AR protein] (PMID 15840436)
- diisobutyl phthalate inhibits the reaction [the compound results in increased activity of AR protein] (PMID 28571686)

Compound: Dihydrotestosterone (MeSH D013196)
